Participants:
- (S)-lactate: CHEBI:16651; formula C3H5O3, charge -1; SMILES C[C@H](O)C(=O)[O-]
- L-phenylalanine [L-phenylalanine zwitterion]: CHEBI:58095; formula C9H11NO2, charge 0; SMILES [NH3+][C@@H](Cc1ccccc1)C(=O)[O-]
- N-[(S)-lactoyl]-L-phenylalanine [N-[(S)-lactoyl]-L-phenylalaninate]: CHEBI:167456; formula C12H14NO4, charge -1; SMILES C[C@H](O)C(=O)N[C@@H](Cc1ccccc1)C(=O)[O-]
- H2O [water]: CHEBI:15377; formula H2O, charge 0; SMILES O
Reaction SMILES (left to right): C[C@H](O)C(=O)[O-].[NH3+][C@@H](CC1=CC=CC=C1)C(=O)[O-]>>C[C@H](O)C(=O)N[C@@H](CC1=CC=CC=C1)C(=O)[O-].[H]O[H]
Status: approved, chemically balanced.

Enzymes curated in Swiss-Prot (5 proteins, 5 organisms):
- Homo sapiens (Human): CNDP2, Cytosolic non-specific dipeptidase (Q96KP4; physiological direction left-to-right and right-to-left; experimental; PMID:25964343)
- Bos taurus (Bovine): CNDP2, Cytosolic non-specific dipeptidase (Q3ZC84; physiological direction left-to-right and right-to-left; by similarity)
- Mus musculus (Mouse): Cndp2, Cytosolic non-specific dipeptidase (Q9D1A2; physiological direction left-to-right and right-to-left; by similarity)
- Pongo abelii (Sumatran orangutan) (Pongo pygmaeus abelii): CNDP2, Cytosolic non-specific dipeptidase (Q5R432; physiological direction left-to-right and right-to-left; by similarity)
- Rattus norvegicus (Rat): Cndp2, Cytosolic non-specific dipeptidase (Q6Q0N1; physiological direction left-to-right and right-to-left; by similarity)

Literature: PMID:25964343

These participants make up RHEA:66724: (S)-lactate + L-phenylalanine = N-[(S)-lactoyl]-L-phenylalanine + H2O
